# ropsacitinib
Type: synthetic organic

Targets:
Janus kinase 1 [JAK1] (inhibitor, inhibition; pIC50 6.4; human; PMID 32787094)
Janus kinase 2 [JAK2] (inhibitor, inhibition; pIC50 7.1; human; PMID 32787094)
tyrosine kinase 2 [TYK2] (inhibitor, inhibition; pIC50 7.8; human; PMID 32787094)